probable major facilitator superfamily (MFS) transporter probable MFS transporter (PA2068)

Organism: Pseudomonas aeruginosa PAO1
Location: Cytoplasmic Membrane
General function: transmembrane transport